Kinetic measurements of one enzymatic reaction
Escherichia coli: beta-galactosidase (EC 3.2.1.23).
  forward direction; rate law Michaelis-Menten; pH 7.5, 25 °C; Km(3,5-Dinitrophenyl-beta-D-galactopyranoside) 0.0075 ± 0.0014 M, kcat/Km(3,5-Dinitrophenyl-beta-D-galactopyranoside) 1.44e+04 M^-1 s^-1, kcat 147 s^-1
Escherichia coli: beta-galactosidase (EC 3.2.1.23), ebgA (P06864). Source: Catalysis by the large subunit of the second beta-galactosidase of Escherichia coli in the absence of the small subunit (PMID 7492325).
  forward direction
  forward direction; rate law Michaelis-Menten; recombinant; pH 7.5, 25 °C; Km(3,5-Dinitrophenyl-beta-D-galactopyranoside) 4.8e-05 ± 0.005 M, kcat/Km(3,5-Dinitrophenyl-beta-D-galactopyranoside) 2.2e+04 M^-1 s^-1, kcat 0.9 s^-1
Escherichia coli: beta-galactosidase (EC 3.2.1.23), ebgA (P06864), ebgC (P0AC73), ebgA (P06864). Source: The catalytic consequences of experimental evolution. Transition-state structure during catalysis by the evolved beta-galactosidases of Escherichia coli (ebg enzymes) changed by a single mutational event (PMID 2505746).
  forward direction
  values for mutant epg_b, pH 7.5, 25.0 °C: Km(3,5-Dinitrophenyl-beta-D-galactopyranoside) 0.000167 M, kcat(3,5-Dinitrophenyl-beta-D-galactopyranoside) 12.1 s^-1
  values for mutant epg_a, pH 7.5, 25.0 °C: Km(3,5-Dinitrophenyl-beta-D-galactopyranoside) 0.00126 M, kcat(3,5-Dinitrophenyl-beta-D-galactopyranoside) 15.1 s^-1

Reaction: H2O + 3,5-Dinitrophenyl-beta-D-galactopyranoside <-> beta-D-Galactose + 3,5-Dinitrophenol (SABIO-RK)